MNXR157856: Glycol dehydrogenase forward rxn ethanol acetaldehyde

Reaction: Glycol (MNXM1093065) + pyrroloquinoline quinone (MNXM601) = glycolaldehyde (MNXM734590) + pyrroloquinoline quinol (MNXM765)
Not balanced or not checked.
Compounds:
- Glycol (MNXM1093065; biggM:glycol)
- pyrroloquinoline quinone (MNXM601; chebi:58442), C14H3N2O8, charge -3, SMILES O=C([O-])C1=CC2=C(N1)C1=C(N=C(C(=O)[O-])C=C1C(=O)[O-])C(=O)C2=O
- glycolaldehyde (MNXM734590; chebi:17071), C2H4O2, charge 0, SMILES O=CCO
- pyrroloquinoline quinol (MNXM765; chebi:77660), C14H4N2O8, charge -4, SMILES O=C([O-])C1=CC2=C(O)C([O-])=C3N=C(C(=O)[O-])C=C(C(=O)[O-])C3=C2N1

The same reaction in each source database:
- BiGG GLYCOLDHpp (Glycol dehydrogenase forward rxn ethanol acetaldehyde): Glycolaldehyde + Reduced pyrroloquinoline-quinone = Glycol + Pyrroloquinoline-quinone
